MNXR191690: reaction in the MetaNetX namespace

Reaction: 2-heptyl-4-hydroxyquinoline N-oxide + H2O = 2-(hydroxylamino)benzoyloctanoate
Mass and charge balanced.
Compounds:
- 2-heptyl-4-hydroxyquinoline N-oxide (MNXM1364479; chebi:28362), C16H21NO2, charge 0, SMILES CCCCCCCC1=CC(O)=C2C=CC=CC2=[N+]1[O-]
- H2O (WATER; mnx:WATER), H2O, charge 0, SMILES [H]O[H]
- 2-(hydroxylamino)benzoyloctanoate (MNXM1368566; metacycM:CPD-19119), C16H23NO3, charge 0, SMILES CCCCCCCC(=O)CC(=O)C1=CC=CC=C1NO

The same reaction in each source database:
- MetaCyc RXN-17714: 2-(hydroxylamino)benzoyloctanoate => 2-heptyl-4-hydroxyquinoline N-oxide + H2O
